Vitamin K 1
Rodentia, Comparative Toxicogenomics Database, MeSH D010837

Vitamin K 1 results in increased secretion of protein:
- GAS6, PROS1 (PMID 22290807)
